L-methionine biosynthesis via de novo pathway in Pyrococcus horikoshii (strain ATCC 700860 / DSM 12428 / JCM 9974 / NBRC 100139 / OT-3)

Class: Amino-acid biosynthesis

Member: Methionine synthase, gene metE (PH1089), UniProt O58816, EC 2.1.1.-
  Cofactors: Zn(2+)
  Function: Catalyzes the transfer of a methyl group to L-homocysteine resulting in methionine formation. The physiological methyl donor is unknown.
  Evidence for the pathway: by sequence model

Sub-pathway: L-homoserine from L-aspartate
Step 3 of 3: Homoserine dehydrogenase, gene PH1075, UniProt O58802, EC 1.1.1.3
  L-aspartate 4-semialdehyde + NADH + H(+) => L-homoserine + NAD(+) [RHEA:15757] PMID:26154028
  Cofactors: a metal cation
  Evidence for the pathway: curator inference (PMID:26154028)
